Organism: Borreliella burgdorferi (strain ATCC 35210 / DSM 4680 / CIP 102532 / B31) (Borrelia burgdorferi)

Member: Flavin-dependent thymidylate synthase, gene thyX (BB_A76), UniProt O50965, EC 2.1.1.148
  dUMP + (6R)-5,10-methylene-5,6,7,8-tetrahydrofolate + NADPH + H(+) = dTMP + (6S)-5,6,7,8-tetrahydrofolate + NADP(+) [RHEA:29043]
  Cofactors: FAD
  Evidence for the pathway: by sequence model

Pathway: dTTP biosynthesis (pyrimidine metabolism) in Borreliella burgdorferi (strain ATCC 35210 / DSM 4680 / CIP 102532 / B31) (Borrelia burgdorferi).
